Complex: mitochondrial sorting and assembly machinery complex
Organism: Saccharomyces cerevisiae S288C
Source: CYC2008 curated catalogue

Subunits:
1. MDM10
2. SAM35
3. SAM37
4. SAM50

Method: Affinity Capture-Western
References: PMID 17410204